Reaction: H2O + Methyl 6-phospho-beta-D-glucoside <-> Methanol + D-Glucose 6-phosphate (SABIO-RK)

Escherichia coli: 6-phospho-beta-glucosidase (EC 3.2.1.86), chbF (P17411). Source: Cellobiose-6-phosphate hydrolase (CelF) of Escherichia coli: characterization and assignment to the unusual family 4 of glycosylhydrolases (PMID 10572139).
  Methyl 6-phospho-beta-D-glucoside + H2O => Methanol + D-Glucose 6-phosphate; cofactor Mn2+, NAD+; rate law Michaelis-Menten; recombinant; pH 7.5, 37 °C; concentration(unknown compound) 0.376 mg/ml, Km(Methyl 6-phospho-beta-D-glucoside) 0.00222 ± 0.00021 M, concentration(Mn2+) 0.001 M, concentration(Methyl 6-phospho-beta-D-glucoside) 0.0005 to 0.004 M, concentration(NAD+) 0.001 M, Vmax 9.333e-06 ± 5e-07 mol s^-1 g^-1